Organism: Bos taurus
Type: enzyme
General function: Involved in inward rectifier potassium channel activity

Associated metabolites
Potassium

Protein: Inwardly rectifying potassium channel Kir6.1 (UniProt Q8WMF2, BMDBP02628)